# putative nodulation protein
KEGG ortholog K12546
Symbol: nodO
